Chromic phosphate P 32 (USP)
KEGG drug D03482
Also called: Phosphocol P32 (TN)

[Properties]
* Formula: PO4. Cr
* Exact mass: 147.8941
* Mol weight: 146.9675

[Efficacy]
* Radioactive agent

[Cross-references]
* CAS: 24381-60-0
* PubChem: 17397618
* LigandBox: D03482
